MRPL21: pathway-derived functional interactions
Reactome functional interaction network. Organism: Homo sapiens.

MRPL21 is acted on by [catalysis, same complex, shared input] AURKAIP1, CHCHD1, DAP3, ERAL1, KGD4, MRPS10, MRPS11, MRPS12, MRPS14, MRPS15, MRPS16, MRPS17, MRPS18A, MRPS18B, MRPS18C, MRPS2, MRPS21, MRPS22, MRPS23, MRPS24, MRPS25, MRPS26, MRPS27, MRPS28, MRPS30, MRPS31, MRPS33, MRPS34, MRPS35, MRPS5, MRPS6, MRPS7, MRPS9, PTCD3.
MRPL21 is acted on by [catalysis, shared input] MTIF2, MTIF3.
MRPL21 is functionally linked, without direction, to [same complex, shared input] GFM1, GFM2, MRPL58, MRRF, MTRF1L, TUFM.
MRPL21 is functionally linked, without direction, to [same complex] GADD45GIP1, MRPL1, MRPL10, MRPL11, MRPL12, MRPL13, MRPL14, MRPL15, MRPL16, MRPL17, MRPL18, MRPL19, MRPL2, MRPL20, MRPL22, MRPL23, MRPL24, MRPL27, MRPL28, MRPL3, MRPL30, MRPL32, MRPL33, MRPL34, MRPL35, MRPL36, MRPL37, MRPL38, MRPL39, MRPL4, MRPL40, MRPL41, MRPL42, MRPL43, MRPL44, MRPL45, MRPL46, MRPL47, MRPL48, MRPL49, MRPL50, MRPL51, MRPL52, MRPL53, MRPL54, MRPL55, MRPL57, MRPL9, OXA1L.